N(7)-methylguanine-tRNA biosynthesis in Chlamydia trachomatis serovar D (strain ATCC VR-885 / DSM 19411 / UW-3/Cx)

Class: tRNA modification

Member: tRNA (guanine-N(7)-)-methyltransferase, gene trmB (CT_829), UniProt O84836, EC 2.1.1.33
  guanosine(46) in tRNA + S-adenosyl-L-methionine = N(7)-methylguanosine(46) in tRNA + S-adenosyl-L-homocysteine [RHEA:42708]
  Function: Catalyzes the formation of N(7)-methylguanine at position 46 (m7G46) in tRNA.
  Evidence for the pathway: by sequence model
